L-isoleucine biosynthesis in Rhodococcus jostii (strain RHA1)

Class: Amino-acid biosynthesis

Sub-pathway: L-isoleucine from 2-oxobutanoate
Step 2 of 4: Ketol-acid reductoisomerase (NADP(+)), gene ilvC (RHA1_ro06488), UniProt Q0S2H3, EC 1.1.1.86
  (2R)-2,3-dihydroxy-3-methylbutanoate + NADP(+) = (2S)-2-acetolactate + NADPH + H(+) [RHEA:22068]
  (2R,3R)-2,3-dihydroxy-3-methylpentanoate + NADP(+) = (S)-2-ethyl-2-hydroxy-3-oxobutanoate + NADPH + H(+) [RHEA:13493]
  Cofactors: Mg(2+)
  Function: Involved in the biosynthesis of branched-chain amino acids (BCAA). Catalyzes an alkyl-migration followed by a ketol-acid reduction of (S)-2-acetolactate (S2AL) to yield (R)-2,3-dihydroxy-isovalerate. In the isomerase reaction, S2AL is rearranged via a Mg-dependent methyl migration to produce 3-hydroxy-3-methyl-2-ketobutyrate (HMKB). In the reductase reaction, this 2-ketoacid undergoes a metal-dependent reduction by NADPH to yield (R)-2,3-dihydroxy-isovalerate.
  Evidence for the pathway: by sequence model
